Caption: The proposed biosynthetic pathway of gliotoxin and its derivatives []. The gli gene cluster depicts the biosynhetic pathway of gliotoxin in A. fumigutas, the coding protein for each gene was annoated in the biosynthetic pathway of gliotoxin and thereof derivatives. The SAM refers to S-adenosylmethionine, MFS refers to major facilitator superfamily. GtmA refers to S-methyltransferase.
Paper: The Toxic Mechanism of Gliotoxins and Biosynthetic Strategies for Toxicity Prevention. Wei Ye, et al. Int J Mol Sci. 2021 Dec;22(24):13510. PMC8705807, F1
Pathway figure: Toxic Mechanism of Gliotoxins and Biosynthetic Strategies for Toxicity Prevention
